Organism: Mycolicibacterium gilvum (strain PYR-GCK) (Mycobacterium gilvum (strain PYR-GCK))

Sub-pathway: sulfite from sulfate
Step 1 of 3: Sulfate adenylyltransferase subunit 2, gene cysD (Mflv_2271), UniProt A4T8Q2, EC 2.7.7.4
  sulfate + ATP + H(+) = adenosine 5'-phosphosulfate + diphosphate [RHEA:18133]
  Evidence for the pathway: by sequence model

Pathway: hydrogen sulfide biosynthesis (sulfur metabolism) in Mycolicibacterium gilvum (strain PYR-GCK) (Mycobacterium gilvum (strain PYR-GCK)).
